MNXR202384: reaction in the MetaNetX namespace

Reaction: (R)-3-hydroxybutanoate (MNXM1104965) + H(+) (MNXM1) + (3R)-hydroxybutanoate tetramer (MNXM746161) = (3R)-hydroxybutanoate pentamer (MNXM746160) + H2O (WATER)
Mass and charge balanced.
Compounds:
- (R)-3-hydroxybutanoate (MNXM1104965; chebi:10983), C4H7O3, charge -1, SMILES C[C@@H](O)CC(=O)[O-]
- H(+) (MNXM1; mnx:PROTON), H, charge 1, SMILES [H+]
- (3R)-hydroxybutanoate tetramer (MNXM746161; chebi:140384), C16H25O9, charge -1, SMILES C[C@H](CC(=O)[O-])OC(=O)C[C@@H](C)OC(=O)C[C@@H](C)OC(=O)C[C@@H](C)O
- (3R)-hydroxybutanoate pentamer (MNXM746160; chebi:140383), C20H31O11, charge -1, SMILES C[C@H](CC(=O)[O-])OC(=O)C[C@@H](C)OC(=O)C[C@@H](C)OC(=O)C[C@@H](C)OC(=O)C[C@@H](C)O
- H2O (WATER; mnx:WATER), H2O, charge 0, SMILES [H]O[H]

The same reaction in each source database:
- Rhea 76007: (3R)-hydroxybutanoate pentamer + H2O = (3R)-hydroxybutanoate tetramer + (R)-3-hydroxybutanoate + H(+)
